HMX2: pathway-derived functional interactions
Reactome functional interaction network. Organism: Homo sapiens.

- HMX2 is acted on by [expression control] CTBP2, SUZ12.